EC 0.0.0.0: spontaneous reaction (BRENDA)
Reaction: (+)-5-oxo-1,2-campholide = [(1R)-2,2,3-trimethyl-5-oxocyclopent-3-enyl]acetate + H+
Class: 0 > EC 0.0.0.00.0.0.0 spontaneous reaction
BRENDA pathways: acetoin degradation; androgen and estrogen metabolism; ascorbate metabolism; biotin biosynthesis; camphor degradation; cellulose degradation; chorismate metabolism; cysteine metabolism; degradation of pentoses; degradation of sugar acids; gallate degradation; histidine metabolism; leucine metabolism; lipid metabolism; lysine metabolism; morphine biosynthesis; proline metabolism; resorcinol degradation; serotonin metabolism; sesquiterpene lactone biosynthesis; sulfated glycosaminoglycan metabolism; tryptophan metabolism; ubiquinone biosynthesis; violacein biosynthesis; vitamin B6 metabolism; vitamin D3 metabolism
MetaCyc pathways: (R)-camphor degradation; (S)-camphor degradation; 3-dehydroquinate biosynthesis II (archaea); 3-methylbutanol biosynthesis (engineered); 4-deoxy-L-threo-hex-4-enopyranuronate degradation; 4-hydroxy-2(1H)-quinolone biosynthesis; D-glucuronate degradation II; L-Ndelta-acetylornithine biosynthesis; L-arginine degradation VI (arginase 2 pathway); L-arginine degradation XIII (reductive Stickland reaction); L-ascorbate biosynthesis III (D-sorbitol pathway); L-ascorbate degradation II (bacterial, aerobic); L-ascorbate degradation V; L-citrulline biosynthesis; L-cysteine degradation I; L-histidine degradation VI; L-leucine biosynthesis; L-lysine biosynthesis III; L-lysine degradation VII; L-proline biosynthesis I (from L-glutamate); L-proline biosynthesis III (from L-ornithine); L-proline biosynthesis IV; L-proline degradation I; L-threonine degradation III (to methylglyoxal); L-tryptophan degradation XI (mammalian, via kynurenine); aminopropanol phosphate biosynthesis II; androstenedione degradation I (aerobic); artemisinin and arteannuin B biosynthesis; carbazole degradation; ethene biosynthesis II (microbes); fluorene degradation I; indolmycin biosynthesis; lactate biosynthesis (archaea); morphine biosynthesis; ribose phosphorylation; serotonin degradation; violacein biosynthesis
KEGG pathways: Arginine and proline metabolism; Ascorbate and aldarate metabolism; Benzoate degradation; Biosynthesis of secondary metabolites; Cysteine and methionine metabolism; Glycine, serine and threonine metabolism; Histidine metabolism; Isoquinoline alkaloid biosynthesis; Lysine biosynthesis; Microbial metabolism in diverse environments; Taurine and hypotaurine metabolism; Tryptophan metabolism; Valine, leucine and isoleucine biosynthesis; Vitamin B6 metabolism